RNVU1-28 (Homo sapiens): relations recorded in Comparative Toxicogenomics Database

RNVU1-28 is affected by lead(0) [PMID 37386098].